One subsystem of Published model T_Maritima, a genome-scale metabolic model of Thermotoga maritima MSB8: 7 reactions and 7 genes.
The model file names no subsystems; reactions are grouped by the subsystem or pathway that their identifiers have in BiGG, VMH, KEGG or MetaCyc, so a group may be only a fragment of its pathway.

- H2O + L-Histidinol phosphate => L-Histidinol + Phosphate in the cytoplasm. histidinol-phosphatase (EC 3.1.3.15), encoded by TM_0804.
- H2O + L-Histidinol + 2 NAD+ => 3 H+ + L-Histidine + 2 NADH in the cytoplasm. histidinol dehydrogenase (EC 1.1.1.23), encoded by TM_1041.
- L-Glutamine + 5-[(5-phospho-1-deoxyribulos-1-ylamino)methylideneamino]-1-(5-phosphoribosyl)imidazole-4-carboxamide => 5-Amino-1-(5-Phospho-D-ribosyl)imidazole-4-carboxamide + D-erythro-1-(Imidazol-4-yl)glycerol 3-phosphate + L-Glutamate + H+ in the cytoplasm. Imidazole-glycerol-3-phosphate synthase (EC 2.4.2.-, 4.1.3.-, 4.3.2.), encoded by TM_1036 and TM_1038.
- D-erythro-1-(Imidazol-4-yl)glycerol 3-phosphate => H2O + 3-(Imidazol-4-yl)-2-oxopropyl phosphate in the cytoplasm. imidazoleglycerol-phosphate dehydratase (EC 4.2.1.19), encoded by TM_1039.
- H2O + 1-(5-Phosphoribosyl)-ATP => H+ + Diphosphate + 1-(5-Phosphoribosyl)-AMP in the cytoplasm. phosphoribosyl-ATP pyrophosphatase (EC 3.6.1.31), encoded by TM_1035.
- H2O + 1-(5-Phosphoribosyl)-AMP => 1-(5-Phosphoribosyl)-5-[(5-phosphoribosylamino)methylideneamino]imidazole-4-carboxamide in the cytoplasm. phosphoribosyl-AMP cyclohydrolase (EC 3.5.4.19), encoded by TM_1035.
- ATP + alpha-D-Ribose 5-phosphate <=> AMP + H+ + 5-Phospho-alpha-D-ribose 1-diphosphate in the cytoplasm. phosphoribosylpyrophosphate synthetase (EC 2.7.6.1), encoded by TM_1628.

Genes: TM_1041, TM_0804, TM_1036, TM_1038, TM_1039, TM_1035, TM_1628

Subsystem: Histidine metabolism